OptFlux repository model iVS941: Phenylalanine, tyrosine and tryptophan biosynthesis
Organism: Methanosarcina acetivorans C2A
1 reaction and 2 genes.
The model file names no subsystems; reactions are grouped by the subsystem or pathway that their identifiers have in BiGG, VMH, KEGG or MetaCyc, so a group may be only a fragment of its pathway.

1. 3 Dehydroshikimate hydro lyase
   3 Dehydroshikimate <=> 3 4 Dihydroxybenzoate + H2O  (cytosol)
   Genes: truD or MA_RS20840